trans-zeatin biosynthesis

Organism: Arabidopsis thaliana
Source: AraCyc 15.0

Identifier: PWY-2681
Synonyms: trans-cytokinin biosynthesis; AMP-dependent cytokinin biosynthesis
Pathway class: Cytokinin Biosynthesis
Linked pathways: dimethylallyl diphosphate -> mevalonate pathway I; trans-zeatin -> cytokinin-O-glucosides biosynthesis -> cytokinins 9-N-glucoside biosynthesis -> cytokinins 7-N-glucoside biosynthesis
Evidence: experimental
References: PMID 14726522, 11479373, 11337393

Summary:
General Background

Cytokinins play important physiological roles in plants, from promotion of cell division, to release of lateral buds from apical dominance or delay of senescence. Although their biological activity, signal transduction and metabolism have long been studied, much remains to be uncovered of their genetics and biosynthesis [PMID 11337393].

The natural cytokinins are adenine derivatives and can be classified by the configuration of their N6-side chain as either isoprenoid or aromatic cytokinins. The most prevalent cytokinins by far are those with an unsaturated isoprenoid side chain, and in particular those with a trans-hydroxylated N6-side chain, such as trans-zeatin and its derivatives.

In terms of biological activity, it would seem that, at least in the plant Arabidopsis thaliana, two cytokinin species: trans-zeatin (tZ) and N6-dimethylallyladenine (iP), are considered to be active forms. By contrast, cis-zeatin (cZ) exhibits only low or no activity in this plant. It has been suggested that cis-zeatin might contribute to the synthesis of trans-zeatin through interconversion by a zeatin cis-trans-isomerase [PMID 12231873]. The biosynthesis of cis-zeatin is described in cis-zeatin biosynthesis.

Multiple routes have been proposed for the biosynthesis of trans-zeatin. One pathway is described here. A second, tRNA pathway has been proposed based on the discovery that some tRNA molecules contain an isopentenyl adenosine (iPA) residue at the site adjacent to the anticodon [PMID 402938]. The modification is catalyzed by an enzyme that has been identified in various organisms including Escherichia coli [PMID 4346747], Saccharomyces cerevisiae [PMID 4311031], Lactobacillus acidophilus [PMID 809333], Homo sapiens [PMID 11111046] and Zea mays [PMID 342386]. 

About This Pathway

The pathway thought to produce the majority of de novo cytokinins utilizes dimethylallyl diphosphate and AMP, ADP or ATP as substrates, and proceeds via the intermediate N6-(Δ2-isopentenyl)-adenosine 5'-monophosphate. The isopentenyl group of dimethylallyl diphosphate is transferred to the N6 of AMP, ADP or ATP, resulting in the production of N6-(Δ2-isopentenyl)-adenosine 5'-monophosphate, N6-(Δ2-isopentenyl)-adenosine 5'-diphosphate and N6-(Δ2-isopentenyl)-adenosine 5'-triphosphate, respectively. These reactions are catalyzed by a single enzyme, adenylate isopentenyltransferase. In Arabidopsis thaliana seven IPT genes have been identified [PMID 11313355, 11479373, 12734720].

It has been shown that an enzyme encoded by the LOG gene removes the phosphoribosyl group from N6-(Δ2-isopentenyl)-adenosine 5'-monophosphate, producing N6-dimethylallyladenine, which can be converted to the active trans-zeatin by a single hydroxylation reaction [PMID 17287810].

In addition, another hydroxylase in known to act on N6-(Δ2-isopentenyl)-adenosine 5'-monophosphate, N6-(Δ2-isopentenyl)-adenosine 5'-diphosphate and N6-(Δ2-isopentenyl)-adenosine 5'-triphosphate, converting them to trans-zeatin ribosides [PMID 15280363]. Following the removal of the phosphate groups from the di- and tri-phosphate forms, the product, trans-zeatin riboside monophosphate, is converted to the active form by the LOG-encoded phosphoribohydrolase [PMID 17287810].

Two possible sources exist for the prenyl group: the mevalonate pathway (MVA) and the methylerythritol phosphate pathway (MEP). In Arabidopsis thaliana, the plastidic MEP pathway is at the origin of the trans-zeatin species, whereas the cis-zeatin derivatives use the cytosolic MVA pathway [PMID 14726522].

Reactions in order:
1. H+ + dimethylallyl diphosphate + ATP => N6-(Δ2-isopentenyl)-adenosine 5'-triphosphate + diphosphate (EC 2.5.1.112; RXN-4303)
   enzyme: DMAPP:ATP/ADP isopentenyltransferase, encoded by IPT1 (AT1G68460.1); evidence: experimental, PMID 11479373. Note: Although At-IPT1 has been postulated to be able to use ATP as a substrate [PMID 11479373], a conflicting result [PMID 11313355]suggests that only AMP can be used.
   enzyme: adenylate dimethylallyltransferase, encoded by IPT8 (AT3G19160.1), IPT6 (AT1G25410.1); evidence: computational
   enzyme: adenylate dimethylallyltransferase, encoded by IPT3 (AT3G63110.1); located in plastid; evidence: computational
   enzyme: DMAPP:ATP/ADP isopentenyltransferase, encoded by IPT5 (AT5G19040.1); evidence: experimental, PMID 11479373
   enzyme: adenylate dimethylallyltransferase, encoded by IPT7 (AT3G23630.1); located in mitochondrion; evidence: computational
   enzyme: DMAPP:ATP/ADP isopentenyltransferase, encoded by IPT4 (AT4G24650.1); Km dimethylallyl diphosphate 6.5 µM, ATP 18 µM; evidence: experimental, PMID 11479373. Note: Requires Mg2+ [PMID 11479373]
2. N6-(Δ2-isopentenyl)-adenosine 5'-triphosphate + H2O + NADP+ => trans-zeatin riboside triphosphate + NADPH + H+ (EC 1.14.14; RXN-4304)
   enzyme: cytokinin trans-hydroxylase, encoded by CYP735A1 (AT5G38450.1); Km N6-(Δ2-isopentenyl)-adenosine 5'-triphosphate 8.32 µM; evidence: experimental, PMID 15280363
   enzyme: cytokinin trans-hydroxylase, encoded by CYP735A2 (AT1G67110.1); Km N6-(Δ2-isopentenyl)-adenosine 5'-triphosphate 4.9 µM; evidence: experimental, PMID 15280363
   enzyme: isopentenyladenosine-5'-triphosphate-hydroxylase, encoded by AT5G52400.1; evidence: computational
3. trans-zeatin riboside triphosphate + H2O => 2 H+ + trans-zeatin riboside diphosphate + phosphate (RXN-4310)
   no enzyme is linked to this step in the database
4. dimethylallyl diphosphate + ADP => N6-(Δ2-isopentenyl)-adenosine 5'-diphosphate + diphosphate (EC 2.5.1.112; RXN-4305)
   enzyme: adenylate dimethylallyltransferase, encoded by IPT3 (AT3G63110.1); located in plastid; evidence: computational
   enzyme: DMAPP:ATP/ADP isopentenyltransferase, encoded by IPT5 (AT5G19040.1), IPT4 (AT4G24650.1); evidence: experimental, PMID 11479373
   enzyme: adenylate dimethylallyltransferase, encoded by IPT7 (AT3G23630.1); located in mitochondrion; evidence: computational
   enzyme: DMAPP:ATP/ADP isopentenyltransferase, encoded by IPT1 (AT1G68460.1); evidence: experimental, PMID 11479373. Note: Although At-IPT1 has been postulated to be able to use ADP as a substrate [PMID 11479373], a conflicting result [PMID 11313355] suggests that only AMP can be used.
   enzyme: adenylate dimethylallyltransferase, encoded by IPT6 (AT1G25410.1), IPT8 (AT3G19160.1); evidence: computational
5. N6-(Δ2-isopentenyl)-adenosine 5'-diphosphate + H2O + NADP+ => trans-zeatin riboside diphosphate + NADPH + H+ (EC 1.14.14; RXN-4306)
   enzyme: cytokinin trans-hydroxylase, encoded by CYP735A1 (AT5G38450.1); Km N6-(Δ2-isopentenyl)-adenosine 5'-diphosphate 2.28 µM; evidence: experimental, PMID 15280363
   enzyme: cytokinin trans-hydroxylase, encoded by CYP735A2 (AT1G67110.1); Km N6-(Δ2-isopentenyl)-adenosine 5'-diphosphate 0.76 µM; evidence: PMID 15280363
   enzyme: isopentenyladenosine-5'-diphosphate-hydroxylase, encoded by AT5G52400.1; evidence: computational
6. trans-zeatin riboside diphosphate + H2O => H+ + trans-zeatin riboside monophosphate + phosphate (RXN-4312)
   no enzyme is linked to this step in the database
   follows step 3
7. dimethylallyl diphosphate + AMP => N6-(Δ2-isopentenyl)-adenosine 5'-monophosphate + diphosphate (EC 2.5.1.27; RXN-4307)
   enzyme: DMAPP:AMP isopentenyltransferase, encoded by IPT1 (AT1G68460.1); Km AMP 185 µM, dimethylallyl diphosphate 50 µM; evidence: experimental, PMID 11313355, 11479373
   enzyme: DMAPP:AMP isopentenyltransferase, encoded by IPT7 (AT3G23630.1); located in mitochondrion; evidence: experimental, PMID 11313355
   enzyme: DMAPP:AMP isopentenyltransferase, encoded by IPT3 (AT3G63110.1); located in plastid; evidence: computational, experimental, PMID 11479373, 15998742
   enzyme: adenylate dimethylallyltransferase, encoded by IPT5 (AT5G19040.1); evidence: computational
   enzyme: DMAPP:AMP isopentenyltransferase, encoded by IPT8 (AT3G19160.1); evidence: experimental, PMID 11313355
8. N6-(Δ2-isopentenyl)-adenosine 5'-monophosphate + H2O + NADP+ => trans-zeatin riboside monophosphate + NADPH + H+ (EC 1.14.14; RXN-4308)
   enzyme: cytokinin trans-hydroxylase, encoded by CYP735A2 (AT1G67110.1); Km N6-(Δ2-isopentenyl)-adenosine 5'-monophosphate 0.39 µM; evidence: experimental, PMID 15280363
   enzyme: cytokinin trans-hydroxylase, encoded by CYP735A1 (AT5G38450.1); Km N6-(Δ2-isopentenyl)-adenosine 5'-monophosphate 1.76 µM; evidence: experimental, PMID 15280363
   enzyme: N6-(dimethylallyl)adenosine 5'-phosphate-hydroxylase, encoded by AT5G52400.1; evidence: computational
9. trans-zeatin riboside monophosphate + H2O => trans-zeatin + D-ribofuranose 5-phosphate (RXN-4314)
   enzyme: trans-zeatin riboside monophosphate phosphoribohydrolase, encoded by AT5G26140.2, AT5G06300.1, AT5G03270.1, AT3G53450.1, AT2G37210.2, AT2G28305.1, AT2G35990.1, AT4G35190.1, AT5G11950.1; evidence: computational
   follows step 6
10. N6-(Δ2-isopentenyl)-adenosine 5'-monophosphate + H2O => D-ribofuranose 5-phosphate + N6-dimethylallyladenine (EC 3.2.2; RXN-4313)
   enzyme: N6-(Δ2-isopentenyl)-adenosine 5'-monophosphate phosphoribohydrolase, encoded by AT2G28305.1, AT2G37210.2, AT5G11950.1, AT3G53450.1, AT5G03270.1, AT5G06300.1, AT2G35990.1, AT5G26140.2, AT4G35190.1; evidence: computational
   follows step 7
11. N6-dimethylallyladenine + H2O + an oxidized electron acceptor => trans-zeatin + a reduced electron acceptor (RXN-4317)
   no enzyme is linked to this step in the database

Genes (19): IPT1, IPT8, IPT3, IPT5, IPT7, IPT4, IPT6, CYP735A1, CYP735A2, CYP715A1, LOG9, LOG7, LOG6, LOG4, LOG3, LOG1, LOG2, LOG5, LOG8
